MNXR134398: ATP:hypotaurocyamine N-phosphotransferase

Reaction: ATP (MNXM3) + hypotaurocyamine (MNXM4619) + H2O (WATER) = ADP (MNXM40333) + N-phosphotaurocyamine (MNXM5241)
Not balanced or not checked.
Compounds:
- ATP (MNXM3; chebi:30616), C10H12N5O13P3, charge -4, SMILES NC1=NC=NC2=C1N=CN2[C@@H]1O[C@H](COP(=O)([O-])OP(=O)([O-])OP(=O)([O-])[O-])[C@@H](O)[C@H]1O
- hypotaurocyamine (MNXM4619; chebi:57679), C3H9N3O2S, charge 0, SMILES NC(=[NH2+])NCCS(=O)[O-]
- H2O (WATER; mnx:WATER), H2O, charge 0, SMILES [H]O[H]
- ADP (MNXM40333; chebi:456216), C10H12N5O10P2, charge -3, SMILES NC1=NC=NC2=C1N=CN2[C@@H]1O[C@H](COP(=O)([O-])OP(=O)([O-])[O-])[C@@H](O)[C@H]1O
- N-phosphotaurocyamine (MNXM5241; chebi:57838), C3H8N3O6PS, charge -2, SMILES [NH2+]=C(NCCS(=O)(=O)[O-])NP(=O)([O-])[O-]
EC numbers: 2.7.3.6 (hypotaurocyamine kinase)

The same reaction in each source database:
- ModelSEED rxn02769 (ATP:hypotaurocyamine N-phosphotransferase; R03939; hypotaurocyamine kinase): H2O + ATP + Hypotaurocyamine = ADP + 3 H+ + N-Phosphotaurocyamine
